microRNA: hsa-miR-532-3p
Species: Homo sapiens
Database: DIANA-TarBase

Experimentally supported targets (80):
HMGA2, KLF8, EVA1A, MAN2B1, EPB41L3, RBM22, CCT7, CCNI, MMP14, SPARC, SBNO1, FGF2, ADGRA3, CSF3, CSNK1A1, MACF1, CNBP, SRPRA, PIP4K2B, SYNE2, CDC50A, FBN1, SFPQ, TPCN2, SIX2,
BACH1, SSR3, RCAN1, EZR, CAVIN1, PPP1R12C, EIF5B, DCTN4, ATP2B1, TGFBR1, AXL, DUSP1, BAZ1B, CANX, TRAPPC4, MAP1B, MCM3, MTCH1, HK1, FZD6, SYDE1, TNPO3, CFL2, KCNG1, IL1A,
ITGA3, ETHE1, TXNIP, CNOT9, POU2AF1, CPSF7, ALDH6A1, TAX1BP1, SHC1, STARD7, AP2S1, SRSF9, SLC16A3, CXCL3, MYOF, DYNC1H1, ABCF1, SCN8A, MCL1, FBXW8, LMF2, CITED2, CEP170, BAX, NOTCH2,
STC2, MBNL1, MXD4, ARF6, PGAP6
